EC 1.3.7.11: 2,3-bis-O-geranylgeranyl-sn-glycero-phospholipid reductase

Reaction catalysed:
- a 2,3-bis-O-phytanyl-sn-glycerol 1-phospholipid + 8 oxidized 2[4Fe-4S]-[ferredoxin] = a 2,3-bis-O-(geranylgeranyl)-sn-glycerol 1-phospholipid + 8 reduced 2[4Fe-4S]-[ferredoxin] + 16 H(+)
Other names: 2,3-bis-O-geranylgeranyl-sn-glycerol 1-phosphate reductase (donor)
Comments:
- The enzyme is involved in the biosynthesis of archaeal membrane lipids.
- It catalyzes the reduction of all 8 double bonds in 2,3-bis-O-geranylgeranyl-sn-glycero-phospholipids and all 4 double bonds in 3-O-geranylgeranyl-sn-glycerol phospholipids with comparable activity.
- Unlike EC 1.3.1.101, this enzyme shows no activity with NADPH, and requires a dedicated ferredoxin.
- Formerly EC 1.3.99.34.
Class: Oxidoreductases (EC 1.-.-.-) > Acting on the CH-CH group of donors (EC 1.3.-.-) > With an iron-sulfur protein as acceptor (EC 1.3.7.-)
Rhea reactions: 2,3-bis-O-(phytanyl)-sn-glycerol 1-phosphate + 8 oxidized 2[4Fe-4S]-[ferredoxin] = 2,3-bis-O-(geranylgeranyl)-sn-glycerol 1-phosphate + 8 reduced 2[4Fe-4S]-[ferredoxin] + 16 H(+) (RHEA:36159); a 2,3-bis-O-phytanyl-sn-glycerol 1-phospholipid + 8 oxidized 2[4Fe-4S]-[ferredoxin] = a 2,3-bis-O-(geranylgeranyl)-sn-glycerol 1-phospholipid + 8 reduced 2[4Fe-4S]-[ferredoxin] + 16 H(+) (RHEA:54324)
Cofactors recorded on its proteins: FAD (12)
Pathways recorded on its proteins:
- Membrane lipid metabolism; glycerophospholipid metabolism (12)

Swiss-Prot proteins (12 in 11 organisms):
- Methanocella arvoryzae (strain DSM 22066 / NBRC 105507 / MRE50): UNCMA_10520 (Q0W349)
- Methanococcoides burtonii (strain DSM 6242 / NBRC 107633 / OCM 468 / ACE-M): Mbur_0369 (Q12YW2), Mbur_1308 (Q12WF0)
- Methanocorpusculum labreanum (strain ATCC 43576 / DSM 4855 / Z): Mlab_0431 (A2SQK1)
- Methanoculleus marisnigri (strain ATCC 35101 / DSM 1498 / JR1): Memar_0506 (A3CST9)
- Methanoregula boonei (strain DSM 21154 / JCM 14090 / 6A8): Mboo_1945 (A7I9P9)
- Methanosarcina acetivorans (strain ATCC 35395 / DSM 2834 / JCM 12185 / C2A): MA_1484 (Q8TQQ6)
- Methanosarcina barkeri (strain Fusaro / DSM 804): Mbar_A3422 (Q465Z7)
- Methanosarcina mazei (strain ATCC BAA-159 / DSM 3647 / Goe1 / Go1 / JCM 11833 / OCM 88) (Methanosarcina frisia): MM_2499 (Q8PU50)
- Methanosphaerula palustris (strain ATCC BAA-1556 / DSM 19958 / E1-9c): Mpal_0962 (B8GGQ9)
- Methanospirillum hungatei JF-1 (strain ATCC 27890 / DSM 864 / NBRC 100397 / JF-1): Mhun_1123 (Q2FUA4)
- Methanothrix thermoacetophila (strain DSM 6194 / JCM 14653 / NBRC 101360 / PT) (Methanosaeta thermophila): Mthe_0044 (A0B573)
